Reaction: 3-Phenyl-1-propanol + N,N-Dimethyl-4-nitrosoaniline <-> 4-(Hydroxylamino)-N,N-dimethylaniline + 3-Phenylpropionaldehyde (SABIO-RK)

Rhodococcus erythropolis: NDMA-dependent alcohol dehydrogenase (EC 1.1.99.36).
  - N,N-Dimethyl-4-nitrosoaniline + 3-Phenyl-1-propanol => 3-Phenylpropionaldehyde + 4-(Hydroxylamino)-N,N-dimethylaniline; rate law Allosteric feedback inhibition; pH 7, 20 °C; concentration(3-Phenyl-1-propanol) 1e-06 to 0.2 M, Km(3-Phenyl-1-propanol) 1.4e-05 M, Ki(3-Phenyl-1-propanol) 0.00058 M, Vmax/Km(3-Phenyl-1-propanol) 2833 s^-1 g^-1, Vmax 4e-05 mol s^-1 g^-1, concentration(N,N-Dimethyl-4-nitrosoaniline) 2.8e-05 M